Pathway figure: Inositide-dependent signaling pathways
Paper: Decoding GPCR signaling reprogramming in cancer: molecular mechanisms and therapeutic implications. Shorouk Aldeyarbi, et al. Mol Med. 2026;32(NA). PMC13312576, F4
Automatic matches of the figure's words to Homo sapiens gene names (unchecked): PDK1, PTEN, TSC2

Caption: Inositide-dependent signaling pathways. A Phospholipase Cβ (PLCβ) is activated by the Gαq, hydrolyzing the PI(4,5)P2 IP3 and DAG second messengers; IP3diffuses and interacts with the endoplasmic reticulum (ER) membrane receptors, elevating the cytosolic calcium level; along the cell membrane, DAG diffuses and targets many kinases, calcium-sensitive enzymes, and ion channels, enabling further biological processes. B After GPCR receptor activation, G-proteins activate PI3K to convert PIP2 to PIP3, which recruits PDK1 and one of the mTOR complexes (mTOR complexes (mTOR complex 2 (mTORC2)). Thereby, activating Akt to phosphorylate essential cytoplasmic proteins and two tumor suppressor proteins, PRAS40 and TSC2, hence activating the other complex of mTOR (mTOR complex 1 (mTORC1)), which is responsible for regulating cell metabolism and growth proteins
